TICRR (chromosome 15 open reading frame 42)
Signalling relations curated in SPIKE. Organism: Homo sapiens.

Upstream: MYC activates (+) TICRR by transcription regulation. MYC putative target genes [Zeller 2006, PMID 17093053]